# 2,3,9,10-Tetrahydroxyberbine
KEGG compound C12330

## Properties
- Formula: C17H17NO4
- Exact mass: 299.1158
- Mol weight: 299.32

## Cross-references
- PubChem: 582720
- NIKKAJI: J2.535.362E
